Target: LCE3C
Organism: Homo sapiens
Identifier: Q5T5A8
Protein name: Late cornified envelope protein 3C

Regulation collected from pathway and interaction resources:
1. Binding partners, no direction known: ADAMTSL4 [HuRI, IntAct; PMID 25416956, 32296183]; KRTAP10-5 [HuRI, IntAct; PMID 25416956, 32296183]; KRTAP10-8 [HuRI, IntAct; PMID 25416956, 32296183]; KRTAP10-9 [HuRI, IntAct; PMID 25416956, 32296183]; KRTAP3-2 [HuRI, IntAct; PMID 25416956, 32296183]; KRTAP4-2 [HuRI, IntAct; PMID 25416956, 32296183]; KRTAP4-5 [HuRI, IntAct; PMID 32296183]; KRTAP5-9 [HuRI, IntAct; PMID 25416956, 32296183]

Intercellular roles and location: intracellular